Text mining of the figure suggests these Homo sapiens genes: CD4, CD8A, CD8B, WNT1, WNT2, WNT2B, WNT3, WNT3A, WNT4, WNT6, WNT7A, WNT7B, WNT8A, WNT8B, WNT9A, WNT9B, WNT10A, WNT10B, WNT11, WNT16, WNT5A, WNT5B, VEGFA, VEGFB, VEGFC, VEGFD, PGF, APP, AAAS, AAA1, CCND1

Caption: Schematic showing BBS mechanisms involved in regulating hypoxia and immunosuppressive microenvironment in breast cancer. By aggravating hypoxia tumor microenvironment, BSSs promote HIF1-α expression, thus upregulating VEGF and Cyclin D1 through the Wnt/β-catenin signaling pathway, which promoted tumor angiogenesis; additionally, HIF1-α promotes the immunosuppressive microenvironment formation, thereby promoting the growth and metastasis of tumor cells.
Paper: Blood Stasis Syndrome Accelerates the Growth and Metastasis of Breast Cancer by Promoting Hypoxia and Immunosuppressive Microenvironment in Mice. Lu Jin, et al. J Immunol Res. 2022;2022:7222638. PMC9197668, F6
Pathway figure: Blood Stasis Syndrome Accelerates the Growth and Metastasis of Breast Cancer by Promoting Hypoxia and Immunosuppressive Microenvironment in Mice
